Organism: Homo sapiens
Source: UniProt tissue, tissue

Members (30):
- ADRA1A, AGTR1, APOD, ASPN, CDC73, COL4A3, COL4A4, CYP51A1, EAF2, ERV3-1, ERVFRD-1, ERVS71-1, EVI5, FAM3A, GCKR, HSD17B11, JAKMIP2, KHK, LGR4, MRPL28, NELFCD, NNT, PAQR5, PCBP1, PROK1, RXFP1, SULT1A1, SULT2A1, TBC1D4, TFCP2

Category: Adrenal